Pcgf2 (polycomb group ring finger 2)
Mus musculus, TRRUST v2

Content: regulatory links found by sentence-based text mining and checked by hand

Activated targets (2):
- Il17a (interleukin 17A): PMID 21674483
- Il17f (interleukin 17F): PMID 21674483

Targets, direction not stated (1):
- Hif1a (hypoxia inducible factor 1, alpha subunit): PMID 21602890
